RufO, Cytochrome P450 (MITE MITE0000184; uniprot A0A224AU14, genpept BBA20962.1)

Organism: Streptomyces atratus
Cluster: rufomycin (MIBiG BGC0001763)
Cofactors: Heme, Fe
Auxiliary enzymes: RufN (nitroc oxide synthase oxygenase)

Reaction 1: other. direct nitration of tyrosine in MRYLH pentapeptide
  CSCC[C@H](N)C(=O)N[C@@H](CCCNC(=N)N)C(=O)N[C@@H](Cc1ccc(O)cc1)C(=O)N[C@@H](CC(C)C)C(=O)N[C@@H](Cc1c[nH]cn1)C(=O)O => CSCC[C@H](N)C(=O)N[C@@H](CCCNC(=N)N)C(=O)N[C@@H](Cc1ccc(O)c([N+](=O)[O-])c1)C(=O)N[C@@H](CC(C)C)C(=O)N[C@@H](Cc1c[nH]cn1)C(=O)O (direct nitration of tyrosine in MRYLH pentapeptide)
  reaction SMARTS: [#6:1]-[#16:2]-[#6:3]-[#6:4]-[#6@@:5](-[#6:7](-[#7:9]\[#6@:10](-[#6:18](-[#7:20]\[#6@:21](-[#6:30](-[#7:32]\[#6@:33](-[#6:38](-[#7:40]\[#6@:41](-[#6:48](-[#8:50])=[#8:49])-[#6:42]-[#6:43]1:[#7:47]:[#6:46]:[nH1:45]:[#6:44]:1)=[#8:39])-[#6:34]-[#6:35](-[#6:37])-[#6:36])=[#8:31])-[#6:22]-[#6:23]1:[#6:29]:[#6:28]:[#6:26](-[#8:27]):[#6:25]:[#6:24]:1)=[#8:19])-[#6:11]-[#6:12]-[#6:13]-[#7:14]-[#6:15](-[#7:17])=[#7:16])=[#8:8])\[#7:6]>>[#6:1]-[#16:2]-[#6:3]-[#6:4]-[#6@@:5](-[#6:7](-[#7:9]\[#6@:10](-[#6:18](-[#7:20]\[#6@:21](-[#6:30](-[#7:32]\[#6@:33](-[#6:38](-[#7:40]\[#6@:41](-[#6:48](-[#8:50])=[#8:49])-[#6:42]-[#6:43]1:[#7:47]:[#6:46]:[nH1:45]:[#6:44]:1)=[#8:39])-[#6:34]-[#6:35](-[#6:37])-[#6:36])=[#8:31])-[#6:22]-[#6:23]1:[#6:29]:[#6:28](-[#7;+](-[#8;-])=[#8]):[#6:26](-[#8:27]):[#6:25]:[#6:24]:1)=[#8:19])-[#6:11]-[#6:12]-[#6:13]-[#7:14]-[#6:15](-[#7:17])=[#7:16])=[#8:8])\[#7:6]
  evidence: In vitro assay, Knock-out studies, Site-directed mutagenesis; doi:10.1101/2024.07.12.603347

References: doi:10.1074/jbc.M117.791269, doi:10.1038/s41467-017-00419-5, doi:10.1016/j.chempr.2025.102438